C1y-C2x:O2x-*:C1x+C1z-C1x+C2y; C1z-C2y:O2x-*:C1a+C1y+C1y-C1a+C1y+C2x
KEGG reaction class RC01509 (atom-type changes at the reaction centre, the different atoms and the matched atoms)

[Substrate-product pairs]
- alpha-Pinene-oxide / alpha-Pinene

[Reactions]
- alpha-Pinene + NADH + H+ + Oxygen <=> alpha-Pinene-oxide + NAD+ + H2O (R06406)

[Pathways]
- Pinene, camphor and geraniol degradation (rn00907)
